Pathway: pentose phosphate pathway
Organism: Haloarcula marismortui (strain ATCC 43049 / DSM 3752 / JCM 8966 / VKM B-1809) (Halobacterium marismortui)

Class: Carbohydrate degradation

Sub-pathway: D-ribose 5-phosphate from D-ribulose 5-phosphate (non-oxidative stage)
Step 1 of 1: Ribose-5-phosphate isomerase A, gene rpiA (rrnAC2572), UniProt Q5UZD7, EC 5.3.1.6
  aldehydo-D-ribose 5-phosphate = D-ribulose 5-phosphate [RHEA:14657]
  Function: Catalyzes the reversible conversion of ribose-5-phosphate to ribulose 5-phosphate.
  Evidence for the pathway: by sequence model
